Pathway figure: Bio-synthetic pathway of indole alkaloids
Paper: Recent evolution on synthesis strategies and anti-leishmanial activity of β-carboline derivatives – An update. Karan Kumar Banoth, et al. Heliyon. 2020 Sep;6(9):e04916. PMC7501441, Scheme 2
